Increase, 11β-Hydroxysteroid dehydrogenase type 1 activity leads to Increase, Hepatic intracellular active glucocorticoids
Key event relationship 3741, AOP-Wiki
Upstream event: Increase, 11β-Hydroxysteroid dehydrogenase type 1 activity
Downstream event: Increase, Hepatic intracellular active glucocorticoids

Part of:
- Increased 11β-Hydroxysteroid dehydrogenase type 1 activity leading to MASLD progression via insulin resistance-associated mitochondrial dysfunction (AOP 624)
- Increased 11β-Hydroxysteroid dehydrogenase type 1 activity leading to MASLD progression via insulin resistance-associated oxidative stress (AOP 625)
- Increased 11β-Hydroxysteroid dehydrogenase type 1 activity leading to MASLD progression via insulin resistance-associated endoplasmic reticulum stress (AOP 626)
- Increased 11β-Hydroxysteroid dehydrogenase type 1 activity leading to MASLD progression via lipogenesis-associated mitochondrial dysfunction (AOP 627)
- Increased 11β-Hydroxysteroid dehydrogenase type 1 activity leading to MASLD progression via lipogenesis-associated oxidative stress (AOP 628)
- Increased 11β-Hydroxysteroid dehydrogenase type 1 activity leading to MASLD progression via lipogenesis-associated endoplasmic reticulum stress (AOP 629)